3-nitrofluoranthene
Homo sapiens, Comparative Toxicogenomics Database, MeSH C033643

3-nitrofluoranthene results in increased expression of mRNA:
- CCL20, CXCL1, CXCL10, CXCL3, CXCL8, IL6, LTB, TNF (PMID 19879285)
- CYP1A1, CYP1A2 (PMID 12107646)

3-nitrofluoranthene results in increased expression of protein:
- HMOX1, PRKDC (PMID 28633978)

3-nitrofluoranthene results in increased secretion of protein:
- CXCL8 (PMID 19879285)

Interactions in context:
- 3-nitrofluoranthene binds to and results in increased activity of AHR protein (PMID 28186253)
- [CYP1B1 protein co-treated with POR protein] results in decreased metabolism of 3-nitrofluoranthene (PMID 11113705)
- 3-nitrofluoranthene results in increased expression of and affects the localization of and results in increased activity of NFE2L2 protein (PMID 28633978)
- 2-(4-morpholinyl)-8-phenyl-4H-1-benzopyran-4-one inhibits the reaction [3-nitrofluoranthene results in increased expression of TNF mRNA] (PMID 28633978)
- MK 2206 inhibits the reaction [3-nitrofluoranthene results in increased expression of TNF mRNA] (PMID 28633978)

Effects on cell and tissue processes:
- 3-nitrofluoranthene affects glutathione metabolic process, in Lung, Cell Line, Tumor (PMID 28633978)
- [3-nitrofluoranthene affects glutathione metabolic process] which results in decreased abundance of Glutathione, in Lung, Cell Line, Tumor (PMID 28633978)
- [3-nitrofluoranthene results in increased negative regulation of mitotic cell cycle phase transition] which results in increased mitotic S phase, in Lung, Cell Line, Tumor (PMID 28633978)
- 3-nitrofluoranthene results in increased negative regulation of mitotic cell cycle phase transition, in Lung, Cell Line, Tumor (PMID 28633978)
- 3-nitrofluoranthene results in increased negative regulation of protein import into nucleus, in Lung, Cell Line, Tumor (PMID 28633978)
- [3-nitrofluoranthene results in increased negative regulation of protein import into nucleus] which affects the localization of NFE2L2 protein, in Lung, Cell Line, Tumor (PMID 28633978)
- 3-nitrofluoranthene results in increased positive regulation of apoptotic process, in Lung, Cell Line, Tumor (PMID 28633978)
- 3-nitrofluoranthene results in decreased positive regulation of cell population proliferation, in Lung, Cell Line, Tumor (PMID 28633978)
- 3-nitrofluoranthene results in increased positive regulation of cytokine production involved in inflammatory response, in Lung, Cell Line, Tumor (PMID 28633978)
- 3-nitrofluoranthene results in increased positive regulation of phosphatidylinositol 3-kinase signaling, in Lung, Cell Line, Tumor (PMID 28633978)
- 3-nitrofluoranthene results in increased positive regulation of protein kinase B signaling, in Lung, Cell Line, Tumor (PMID 28633978)
- 3-nitrofluoranthene results in increased positive regulation of reactive oxygen species biosynthetic process, in Lung, Cell Line, Tumor (PMID 28633978)
